Ankrah2021 - Genome scale metabolic model of Drosophila gut microbe Lactobacillus plantarum (BioModels MODEL2002040006): Oxidative Phosphorylation
Organism: Lactiplantibacillus plantarum
7 reactions and 26 genes.

reaction | equation | compartment | EC | gene rule | PMID
PPA: Inorganic diphosphatase | H2O + Diphosphate → H+ + 2 Phosphate | cytoplasm | 3.6.1.1 | LpDm1_2701 | -
TRDR: Thioredoxin reductase (NADPH) | H+ + NADPH + Oxidized thioredoxin → NADP+ + Reduced thioredoxin | cytoplasm | 1.8.1.9 | (LpDm1_2255 or LpDm1_1247) and (LpDm1_2323 or LpDm1_0949 or LpDm1_2205) | -
PPK2: Polyphosphate kinase | ATP + Diphosphate → ADP + Inorganic triphosphate | cytoplasm | 2.7.4.1 | LpDm1_1656 | -
ATPS3r: ATP synthase three protons for one ATP | ADP [cytoplasm] + 3 H+ [extracellular] + Phosphate [cytoplasm] → ATP [cytoplasm] + H2O [cytoplasm] + 2 H+ [cytoplasm] | several | 3.6.3.14 | LpDm1_0514 and LpDm1_0515 and LpDm1_0516 and LpDm1_0517 and LpDm1_0518 and LpDm1_0519 and LpDm1_0520 and LpDm1_0521 | -
NOX1 | H+ + NADH + O2 → Hydrogen peroxide + NAD+ | cytoplasm | - | LpDm1_1240 or LpDm1_1252 or LpDm1_0176 or LpDm1_0198 or LpDm1_1083 | -
CYTB_B2: Menaquinol oxidase  71 protons | 2 H+ [cytoplasm] + Menaquinol 7 [cytoplasm] + 0.5 O2 [cytoplasm] → H2O [cytoplasm] + 2 H+ [extracellular] + Menaquinone 7 [cytoplasm] | several | 1.10.3.- | LpDm1_1722 and LpDm1_1723 and LpDm1_1724 and LpDm1_1725 | -
NADH4: NADH dehydrogenase  Menaquinone 7  no proton | H+ + Menaquinone 7 + NADH → Menaquinol 7 + NAD+ | cytoplasm | 7.1.1.2 | LpDm1_2147 or LpDm1_1155 | -

Genes: LpDm1_2701, LpDm1_2255, LpDm1_1247, LpDm1_2323, LpDm1_0949, LpDm1_2205, LpDm1_1656, LpDm1_0514, LpDm1_0515, LpDm1_0516, LpDm1_0517, LpDm1_0518, LpDm1_0519, LpDm1_0520, LpDm1_0521, LpDm1_1722, LpDm1_1723, LpDm1_1724, LpDm1_1725, LpDm1_2147, LpDm1_1155, LpDm1_1240, LpDm1_1252, LpDm1_0176, LpDm1_0198, LpDm1_1083